Organism: Homo sapiens
Source: CollecTRI
Content: signed transcription factor to target gene interactions collected from curated and text-mined resources

Activated targets (3):
- SOX2 (SRY-box transcription factor 2): GEREDB; PMID 18992330
- GMNN (geminin DNA replication inhibitor): GEREDB; PMID 18992330
- CYP19A1 (cytochrome P450 family 19 subfamily A member 1): ExTRI, GEREDB, NTNU curated; PMID 19481139

Repressed targets (4):
- FGF3 (fibroblast growth factor 3): ExTRI, NTNU curated; PMID 23469052
- FGF8 (fibroblast growth factor 8): ExTRI, NTNU curated; PMID 23469052
- LMX1B (LIM homeobox transcription factor 1 beta): GEREDB; PMID 20043898
- POU5F1 (POU class 5 homeobox 1): GEREDB; PMID 15893302

Transcription factor: SOX3 (SRY-box transcription factor 3)
